hsa-miR-6887-3p
Homo sapiens, miRTarBase

Content: experimentally tested microRNA to target interactions; genes are those of the organism named

Weak evidence from HITS-CLIP, PMID 19536157 (40):
IFNLR1, ASPA, MGAT5B, GATAD2B, PPP1R3F, INKA2, ZNF35, CARHSP1, CACNB1, MEF2D, UTP4, RRM2, UBD, NAT14, GDF6, SACK1F, GPR146, PEX16, DNMT3A, ZNF212, WDR76, LTB4R2, MFSD12, TXNL1, DKK3,
CENPO, ZHX3, KCNJ10, SEC14L6, FAM107A, OSTM1, NCS1, ZNF24, ESM1, NTN1, CHD4, VWA2, ANP32A, KAZALD1, THRA

Weak evidence from HITS-CLIP, PMID 23313552 (5):
MAST3, SLCO3A1, PLPP3, ITGA5, PRPF4

Weak evidence from HITS-CLIP, PMID 23706177 (1):
SHH

Weak evidence from HITS-CLIP, PMID 23824327 (81):
- SMARCE1 (SWI/SNF related BAF chromatin remodeling complex subunit E1)
- GPHA2 (glycoprotein hormone subunit alpha 2)
- PRKAG1 (protein kinase AMP-activated non-catalytic subunit gamma 1)
- KLHL25 (kelch like family member 25)
- ACTN2 (actinin alpha 2)
- TPD52L3 (TPD52 like 3)
- AGO3 (argonaute RISC catalytic component 3)
- KIF26A (kinesin family member 26A)
- NFE2L1 (NFE2 like bZIP transcription factor 1)
- ZFP1 (ZFP1 zinc finger protein)
- MTFR1L (mitochondrial fission regulator 1 like)
- NIPA1 (NIPA magnesium transporter 1)
- SYT2 (synaptotagmin 2)
- ZBTB40 (zinc finger and BTB domain containing 40)
- TRIM63 (tripartite motif containing 63)
- ABL2 (ABL proto-oncogene 2, non-receptor tyrosine kinase)
- NOTCH2NLA (notch 2 N-terminal like A)
- SLC26A2 (solute carrier family 26 member 2)
- UNC13D (unc-13 homolog D)
- TNFAIP3 (TNF alpha induced protein 3)
- ARRB1 (arrestin beta 1)
- PDRG1 (p53 and DNA damage regulated 1)
- FAM9B (family with sequence similarity 9 member B)
- URM1 (ubiquitin related modifier 1)
- CYP27C1 (cytochrome P450 family 27 subfamily C member 1)
- GBX2 (gastrulation brain homeobox 2)
- GDE1 (glycerophosphodiester phosphodiesterase 1)
- PKHD1L1 (PKHD1 like 1)
- PNMA8B (PNMA family member 8B)
- PADI2 (peptidyl arginine deiminase 2)
- SHISA6 (shisa family member 6)
- TOMM22 (translocase of outer mitochondrial membrane 22)
- AK2 (adenylate kinase 2)
- PIP4K2B (phosphatidylinositol-5-phosphate 4-kinase type 2 beta)
- LUC7L2 (LUC7 like 2, pre-mRNA splicing factor)
- RANBP2 (RAN binding protein 2)
- TIPE2 (TNF alpha induced protein 8 like 2)
- APBB3 (amyloid beta precursor protein binding family B member 3)
- NIPAL1 (NIPA like domain containing 1)
- SERPINF2 (serpin family F member 2)
- FOXK1 (forkhead box K1)
- REL (REL proto-oncogene, NF-kB subunit)
- SUCLG2 (succinate-CoA ligase GDP-forming subunit beta)
- GPR55 (G protein-coupled receptor 55)
- TRIM44 (TRIM family member 44)
- ZNF286A (zinc finger protein 286A)
- SYAP1 (synapse associated protein 1)
- SLC26A9 (solute carrier family 26 member 9)
- FMC1-LUC7L2 (FMC1-LUC7L2 readthrough)
- WDR3 (WD repeat domain 3)
- PRKAB1 (protein kinase AMP-activated non-catalytic subunit beta 1)
- SETD5 (SET domain containing 5)
- GAPDHP44 (glyceraldehyde 3 phosphate dehydrogenase pseudogene 44)
- FBXL18 (F-box and leucine rich repeat protein 18)
- SLC12A5 (solute carrier family 12 member 5)
- TRAFD1 (TRAF-type zinc finger domain containing 1)
- LIAS (lipoic acid synthetase)
- TMEM45B (transmembrane protein 45B)
- MYO10 (myosin X)
- PHF19 (PHD finger protein 19)
- BLOC1S5 (biogenesis of lysosomal organelles complex 1 subunit 5)
- CYBB (cytochrome b-245 beta chain)
- SRSF7 (serine and arginine rich splicing factor 7)
- GRIN2B (glutamate ionotropic receptor NMDA type subunit 2B)
- VDR (vitamin D receptor)
- TNS1 (tensin 1)
- SLC7A6OS (solute carrier family 7 member 6 opposite strand)
- SYT7 (synaptotagmin 7)
- STC1 (stanniocalcin 1)
- SIX6 (SIX homeobox 6)
- SHB (SH2 domain containing adaptor protein B)
- CTNNA3 (catenin alpha 3)
- PTGR3 (prostaglandin reductase 3)
- ABCA12 (ATP binding cassette subfamily A member 12)
- SLFN13 (schlafen family member 13)
- ERN1 (endoplasmic reticulum to nucleus signaling 1)
- LRRC3C (leucine rich repeat containing 3C)
- SLC35A2 (solute carrier family 35 member A2)
- HTR1F (5-hydroxytryptamine receptor 1F)
- HOXB6 (homeobox B6)
- GABARAPL3 (GABA type A receptor associated protein like 3 (pseudogene))

Weak evidence from HITS-CLIP, PMID 24906430 (2):
- ASAH2B (N-acylsphingosine amidohydrolase 2B)
- ASAH2 (N-acylsphingosine amidohydrolase 2)

Weak evidence from HITS-CLIP, PMID 28735896 (1):
- NKX6-3 (NK6 homeobox 3)

Weak evidence from PAR-CLIP, PMID 20371350 (8):
METTL21A, ZNF85, BBS10, SCAMP4, EPB41L1, PTP4A1, PTP4A2, TMBIM4

Weak evidence from PAR-CLIP, PMID 21572407 (3):
- DCAF7 (DDB1 and CUL4 associated factor 7)
- RPRM (reprimo, TP53 dependent G2 arrest mediator homolog)
- RDX (radixin)

Weak evidence from PAR-CLIP, PMID 22012620 (11):
ZNF704, PDE4C, ZBTB46, TNFRSF10D, SCNN1G, OTUB2, LINC03122, TNKS2, ANKRD65, CNBP, ZNF649

Weak evidence from PAR-CLIP, PMID 22100165 (3):
HOXA1, PNKD, PALM2AKAP2

Weak evidence from PAR-CLIP, PMID 22291592 (1):
TPT1

Weak evidence from PAR-CLIP, PMID 23446348 (5):
BRIX1, MFN2, MIDN, NSFL1C, TMEM151B

Weak evidence from PAR-CLIP, PMID 23592263 (4):
LRFN1, P3H1, PPIC, TGFBR1

Weak evidence from PAR-CLIP, PMID 24398324 (2):
DNAJA1 SH2B1

Weak evidence from PAR-CLIP, PMID 26701625 (13):
COLGALT1, POTEG, POTEM, HMGA1, PHF1, SEPTIN9, CCNB1IP1, POLDIP3, QTMAN, DOHH, TXNRD3, CFL1, RGP1

Weak evidence from PAR-CLIP, PMID 27292025 (1):
- CDKN1A (cyclin dependent kinase inhibitor 1A)
